ARF-Mule complex

Organism: Homo sapiens

Subunits
Cyclin-dependent kinase inhibitor 2A, isoform 4 (CDKN2A, UniProt Q8N726). Capable of inducing cell cycle arrest in G1 and G2 phases. Acts as a tumor suppressor. Binds to MDM2 and blocks its nucleocytoplasmic shuttling by sequestering it in the nucleolus. This inhibits the oncogenic action of MDM2 by blocking MDM2-induced degradation of p53 and enhancing p53-dependent transactivation and apoptosis. Also induces G2 arrest and apoptosis in a p53-independent manner by preventing the activation of cyclin B1/CDC2 complexes. Binds to BCL6 and down-regulates BCL6-induced transcriptional repression. Binds to E2F1 and MYC and blocks their transcriptional activator activity but has no effect on MYC transcriptional repression. Binds to TOP1/TOPOI and stimulates its activity. This complex binds to rRNA gene promoters and may play a role in rRNA transcription and/or maturation. Interacts with NPM1/B23 and promotes its polyubiquitination and degradation, thus inhibiting rRNA processing. Interacts with COMMD1 and promotes its 'Lys63'-linked polyubiquitination. Interacts with UBE2I/UBC9 and enhances sumoylation of a number of its binding partners including MDM2 and E2F1. Binds to HUWE1 and represses its ubiquitin ligase activity. May play a role in controlling cell proliferation and apoptosis during mammary gland development. Isoform 6 may be involved in regulation of autophagy and caspase-independent cell death; the short-lived mitochondrial isoform is stabilized by C1QBP.
E3 ubiquitin-protein ligase HUWE1 (HUWE1, UniProt Q7Z6Z7), EC 6.3.2.-. E3 ubiquitin-protein ligase which mediates ubiquitination and subsequent proteasomal degradation of target proteins. Regulates apoptosis by catalyzing the polyubiquitination and degradation of MCL1. Also ubiquitinates the p53 tumor suppressor and core histones including H1, H2A, H2B, H3 and H4. Binds to an upstream initiator-like sequence in the preprodynorphin gene. Regulates neural differentiation and proliferation by catalyzing the polyubiquitination and degradation of MYCN. May regulate abundance of CDC6 after DNA damage by polyubiquitinating and targeting CDC6 to degradation
Nucleophosmin (NPM1, UniProt P06748). Involved in diverse cellular processes such as ribosome biogenesis, centrosome duplication, protein chaperoning, histone assembly, cell proliferation, and regulation of tumor suppressors p53/TP53 and ARF. Binds ribosome presumably to drive ribosome nuclear export. Associated with nucleolar ribonucleoprotein structures and bind single-stranded nucleic acids. Acts as a chaperonin for the core histones H3, H2B and H4. Stimulates APEX1 endonuclease activity on apurinic/apyrimidinic (AP) double-stranded DNA but inhibits APEX1 endonuclease activity on AP single-stranded RNA. May exert a control of APEX1 endonuclease activity within nucleoli devoted to repair AP on rDNA and the removal of oxidized rRNA molecules. In concert with BRCA2, regulates centrosome duplication. Regulates centriole duplication: phosphorylation by PLK2 is able to trigger centriole replication. Negatively regulates the activation of EIF2AK2/PKR and suppresses apoptosis through inhibition of EIF2AK2/PKR autophosphorylation.